1,8-cineole 2-exo-monooxygenase
EC 1.14.14.56
Class: Oxidoreductases > Acting on paired donors, with incorporation or reduction of molecular oxygen > With reduced flavin or flavoprotein as one donor, and incorporation of one atom of oxygen into the other donor
Systematic name: 1,8-cineole,[reduced NADPH---hemoprotein reductase]:oxygen oxidoreductase (2-exo-hydroxylating)
Also called: CYP3A4

[Reaction]
* 1,8-cineole + [reduced NADPH---hemoprotein reductase] + O2 = 2-exo-hydroxy-1,8-cineole + [oxidized NADPH---hemoprotein reductase] + H2O

[Reactions in KEGG]
* 1,8-Cineole + [Reduced NADPH---hemoprotein reductase] + Oxygen <=> 2-exo-Hydroxy-1,8-cineole + [Oxidized NADPH---hemoprotein reductase] + H2O (R10076)

[Substrates]
* 1,8-cineole; [reduced NADPH---hemoprotein reductase]; O2

[Products]
* 2-exo-hydroxy-1,8-cineole; [oxidized NADPH---hemoprotein reductase]; H2O

[Comment]
* A cytochrome P-450 (heme-thiolate) protein. The mammalian enzyme, expressed in liver microsomes, performs a variety of oxidation reactions of structurally unrelated compounds, including steroids, fatty acids, and xenobiotics. cf. EC 1.14.14.55, quinine 3-monooxygenase, EC 1.14.14.57, taurochenodeoxycholate 6-hydroxylase and EC 1.14.14.73, albendazole monooxygenase (sulfoxide-forming).

[Orthologs]
* cytochrome P450 family 3 subfamily A4 (CYP3A4, K17689): human CYP3A4

[History]
* EC 1.14.14.56 created 2012 as EC 1.14.13.157, transferred 2017 to EC 1.14.14.56, modified 2018

[References]
* Miyazawa M et al. Oxidation of 1,8-cineole, the monoterpene cyclic ether originated from eucalyptus polybractea, by cytochrome P450 3A enzymes in rat and human liver microsomes. Drug Metab Dispos 29:200-5 (2001) PMID:11159812
* Miyazawa M and Shindo M. Biotransformation of 1,8-cineole by human liver microsomes. Nat Prod Lett 15:49-53 (2001) PMID:11547423
* Miyazawa M et al. Roles of cytochrome P450 3A enzymes in the 2-hydroxylation of 1,4-cineole, a monoterpene cyclic ether, by rat and human liver microsomes. Xenobiotica 31:713-23 (2001) PMID:11695850
